Possible Homo sapiens genes, matched automatically to the figure's text: LRP5, LRP6, GSK3B, APC, CTNNB1

Caption: Mechanism of activation of the Wnt/β-catenin signaling pathway via lithium released from the IPN-Li hydrogel.
Paper: Development of Gelatin Methacryloyl/Sodium Alginate Interpenetrating Polymer Network Hydrogels for Bone Regeneration by Activating the Wnt/β-Catenin Signaling Pathway via Lithium Release. Chen Ma, et al. Int J Mol Sci. 2023 Sep;24(17):13613. PMC10487821, F9
Pathway figure: Activation of the Wnt/Beta-catenin signaling pathway via lithium released from the IPN-Li hydrogel
